EC 1.14.13.135: 1-hydroxy-2-naphthoate hydroxylase

Other names: 1-hydroxy-2-naphthoic acid hydroxylase
Class: Oxidoreductases (EC 1.-.-.-) > Acting on paired donors, with incorporation or reduction of molecular oxygen. The oxygen incorporated need not be derived from O2 (EC 1.14.-.-) > With NADH or NADPH as one donor, and incorporation of one atom of oxygen (EC 1.14.13.-)
Reaction catalysed:
- 1-hydroxy-2-naphthoate + NADH + O2 + 2 H(+) = naphthalene-1,2-diol + CO2 + NAD(+) + H2O
- 1-hydroxy-2-naphthoate + NADPH + O2 + 2 H(+) = naphthalene-1,2-diol + CO2 + NADP(+) + H2O
Rhea reactions: 1-hydroxy-2-naphthoate + NADH + O2 + 2 H(+) = naphthalene-1,2-diol + CO2 + NAD(+) + H2O (RHEA:31271); 1-hydroxy-2-naphthoate + NADPH + O2 + 2 H(+) = naphthalene-1,2-diol + CO2 + NADP(+) + H2O (RHEA:31571)
Comments:
- The enzyme is involved in the catabolic pathway for the degradation of chrysene in some bacteria.
